EC 6.3.5.7: glutaminyl-tRNA synthase (glutamine-hydrolysing) (BRENDA) (part 2 of 2)
Reaction: ATP + L-glutamyl-tRNAGln + L-glutamine = ADP + phosphate + L-glutaminyl-tRNAGln + L-glutamate

Subunits:
- dimer (1 * 85000, subunit GatA, 1 * 94500, subunit GatB, SDS-PAGE); Plasmodium falciparum [Mailu 2015]
- dimer (2 * 63000, SDS-PAGE); Chlamydomonas reinhardtii [Jahn 1990]
- heterotrimer; Helicobacter pylori [Balg 2008]
- homodimer (gel filtration, GatDE forms a homodimer with the binding interface between the D-subunits); Methanothermobacter thermautotrophicus [Rampias 2010]
- trimer (1 * 53000 + 1 * 53500 + 1 * 10900, SDS-PAGE); Bacillus subtilis [Curnow 1997]
- trimer (1 * subunit A plus 1 * subunit B plus 1 * subunit C); Homo sapiens [Nagao 2009]

Molecular weight:
- 10900 Da (1 * 53000 + 1 * 53500 + 1 * 10900, SDS-PAGE); Bacillus subtilis [Curnow 1997]
- 120000 Da (gel filtration, glycerol density gradient sedimentation); Chlamydomonas reinhardtii [Jahn 1990]
- 132000 Da (gel filtration, GatABC complex); Homo sapiens [Nagao 2009]
- 53000 Da (1 * 53000 + 1 * 53500 + 1 * 10900, SDS-PAGE); Bacillus subtilis [Curnow 1997]
- 53500 Da (1 * 53000 + 1 * 53500 + 1 * 10900, SDS-PAGE); Bacillus subtilis [Curnow 1997]
- 63000 Da (2 * 63000, SDS-PAGE); Chlamydomonas reinhardtii [Jahn 1990]

pH optimum:
- 7 (assay at); Helicobacter pylori [Balg 2010]
- 7.2 (assay at); Methanothermobacter thermautotrophicus [O'Donoghue 2011]

Temperature optimum:
- 37 °C (assay at); Methanothermobacter thermautotrophicus [Rampias 2010, O'Donoghue 2011]

Temperature range:
- 37-50 °C; Geobacillus stearothermophilus [Kwak 2002]

Crystal structure:
- reaction involves the intramolecular transfer of ammonia between two spatially separated active sites, molecular dynamics simulations on wild-type and mutant structures to investigate the transport of ammonia along two putative tunnels; Staphylococcus aureus [Dewage 2015]
- the glutamine transamidosome complex consisting of tRNAGln, glutamyltRNA synthase (GluRS) and the heterotrimeric amidotransferase GatCAB is crystalyzed at 3.35 A. Crystals are grown by the sitting-drop vapour-diffusion method at 20°C; Thermotoga maritima [Ito 2010]
- to 3.3 A resolution; Escherichia coli [Chongdar 2014]

Cloning:
- cloning of the three genes, gatC, gatA, and gatB, which constitute the transcriptional unit of the enzyme; Bacillus subtilis [Curnow 1997]
- expressed in Escherichia coli as a His-tagged fusion protein; Methanothermobacter thermautotrophicus [Rampias 2010]
- expression in Escherichia coli; Acidithiobacillus ferrooxidans [Salazar 2001]
- overexpressed in Escherichia coli; Thermotoga maritima [Ito 2010]

Purification:
- DEAE-cellulose column chromatography, Ni-NTA resin column chromatography, and Superdex 200 gel filtration; Helicobacter pylori [Huot 2011]
- overexpressed with pTrcgatCABBST in E. coli; Geobacillus stearothermophilus [Kwak 2002]
- using heat treatment and column chromatography; Thermotoga maritima [Ito 2010]
- using Ni-NTA chromatography; Methanothermobacter thermautotrophicus [Rampias 2010]

Application:
- analysis (simple system for monitoring the inhibition of GatCAB activity using Escherichia coli Top10 co-expressing the non-discriminating glutamyl-tRNA synthetase ndGluRS and GatCAB genes from Staphylococcus aureus Mu50. Growth repression is confirmed by introducing ndgluRS from Staphylococcus aureus Mu50 into Escherichia coli. Co-expression of the gatCAB operon alleviates growth repression in the host Escherichia coli. The screening system consists of these two transformants and non-expressing Escherichia coli Top10. The transformant harbors both ndGluRS gene and GatCAB operon can be co-expressed in the presence and in the absence of chemical compounds of interest. There is no inhibitor that inactivates GatCAB activity, but upon expression of two inactive GatCAB deletion variants, GatCAB-10 and GatCAB-CHD, together with ndGluRS in Escherichia coli Top10, the cells show repressed growth as well as ndGluRS is expressed); Staphylococcus aureus [Chatani 2010]

Names used:
- aa-tRNA amidotransferase; Helicobacter pylori [Balg 2008]
- AdT; Helicobacter pylori [Balg 2008]
- aminoacyl-tRNA amidotransferase; Helicobacter pylori [Balg 2008, Balg 2010]
- BANKA_112750 (subunit GatB, gene name); Plasmodium berghei [Mailu 2015]
- gatA; Mus musculus [Echevarria 2014]
- GatB; Thermotoga maritima [Grant 2013]
- GatCAB; Methanothermobacter thermautotrophicus, Helicobacter pylori, Staphylococcus aureus, Thermotoga maritima [Namgoong 2007, Sheppard 2007, Chatani 2010, Balg 2010, Ito 2010, Huot 2011, Dewage 2015]
- GatCAB amidotransferase; Helicobacter pylori, Thermotoga maritima [Balg 2008, Grant 2013]
- GatDE; Methanothermobacter thermautotrophicus [Rampias 2010]
- Gln4; Saccharomyces cerevisiae [Hadd 2014]
- GlnRS; Saccharomyces cerevisiae [Hadd 2014]
- Glu-amidotransferase; Methanothermobacter thermautotrophicus [Rampias 2010]
- GluAdT GatDE; Methanothermobacter thermautotrophicus [Feng 2005]
- GluRS; Methanothermobacter thermautotrophicus, Escherichia coli [O'Donoghue 2011, Chongdar 2014]
- nondiscriminating GluRS; Methanothermobacter thermautotrophicus [O'Donoghue 2011]
- PBANKA_071810 (subunit GatA, gene name); Plasmodium berghei [Mailu 2015]
- PF3D7_0416100 (subunit GatA, gene name); Plasmodium falciparum [Mailu 2015]
- PF3D7_0628800 (subunit GatB, gene name); Plasmodium falciparum [Mailu 2015]
- Qrsl1; Mus musculus [Echevarria 2014]

References:
[Curnow 1997] Curnow, A.W.; Hong, K.W.; Yuan, R.; Kim, S.I.; Martins, O.; Winkler, W.; Henkin, T.M.; Soll, D. Glu-tRNAGln amidotransferase: a novel heterotrimeric enzyme required for correct decoding of glutamine codons during translation (1997), Proc. Natl. Acad. Sci. USA, 94, 11819-11826.
[Kwak 2002] Kwak, J.H.; Shin, K.; Woo, J.S.; Kim, M.K.; Kim, S.I.; Eom, S.H.; Hong, K.W. Expression, purification, and crystallization of glutamyl-tRNA(Gln) specific amidotransferase from Bacillus stearothermophilus (2002), Mol. Cells, 14, 374-381.
[Jahn 1990] Jahn, D.; Kim, Y.C.; Ishino, Y.; Chen, M.W.; Soll, D. Purification and functional characterization of the Glu-tRNAGln amidotransferase from Chlamydomonas reinhardtii (1990), J. Biol. Chem., 265, 8059-8064.
[Salazar 2001] Salazar, J.C.; Zuniga, R.; Raczniak, G.; Becker, H.; Soll, D.; Orellana, O. A dual-specific Glu-tRNA(Gln) and Asp-tRNA(Asn) amidotransferase is involved in decoding glutamine and asparagine codons in Acidithiobacillus ferrooxidans (2001), FEBS Lett., 500, 129-131.
[Feng 2005] Feng, L.; Sheppard, K.; Tumbula-Hansen, D.; Soell, D. Gln-tRNAGln formation from Glu-tRNAGln requires cooperation of an asparaginase and a Glu-tRNAGln kinase (2005), J. Biol. Chem., 280, 8150-8155.
[Namgoong 2007] Namgoong, S.; Sheppard, K.; Sherrer, R.L.; Soell, D. Co-evolution of the archaeal tRNA-dependent amidotransferase GatCAB with tRNAAsn (2007), FEBS Lett., 581, 309-314.
[Sheppard 2007] Sheppard, K.; Akochy, P.M.; Salazar, J.C.; Soell, D. The Helicobacter pylori amidotransferase GatCAB is equally efficient in glutamine-dependent transamidation of Asp-tRNAAsn and Glu-tRNAGln (2007), J. Biol. Chem., 282, 11866-11873.
[Balg 2008] Balg, C.; Huot, J.L.; Lapointe, J.; Chenevert, R. Inhibition of Helicobacter pylori Aminoacyl-tRNA Amidotransferase by Puromycin Analogues (2008), J. Am. Chem. Soc., 130, 3264-3265.
[Nagao 2009] Nagao, A.; Suzuki, T.; Katoh, T.; Sakaguchi, Y.; Suzuki, T. Biogenesis of glutaminyl-mt tRNAGln in human mitochondria (2009), Proc. Natl. Acad. Sci. USA, 106, 16209-16214.
[Chatani 2010] Chatani, M.; Tanaka, M.; Nakamura, A.; Takesue, N.; Tanaka, I.; Asano, K. A simple turbidimetric method for monitoring the inhibition of tRNA-dependent amidotransferase GatCAB (2010), J. Microbiol. Methods, 80, 117-122.
[Balg 2010] Balg, C.; De Mieri, M.; Huot, J.L.; Blais, S.P.; Lapointe, J.; Chenevert, R. Inhibition of Helicobacter pylori aminoacyl-tRNA amidotransferase by chloramphenicol analogs (2010), Bioorg. Med. Chem., 18, 7868-7872.
[Ito 2010] Ito, T.; Yokoyama, S. Two enzymes bound to one transfer RNA assume alternative conformations for consecutive reactions (2010), Nature, 467, 612-616.
[Rampias 2010] Rampias, T.; Sheppard, K.; Soell, D. The archaeal transamidosome for RNA-dependent glutamine biosynthesis (2010), Nucleic Acids Res., 38, 5774-5783.
[Grant 2013] Grant, T.D.; Luft, J.R.; Wolfley, J.R.; Snell, M.E.; Tsuruta, H.; Corretore, S.; Quartley, E.; Phizicky, E.M.; Grayhack, E.J.; Snell, E.H. The structure of yeast glutaminyl-tRNA synthetase and modeling of its interaction with tRNA (2013), J. Mol. Biol., 425, 2480-2493.
[Huot 2011] Huot, J.L.; Fischer, F.; Corbeil, J.; Madore, E.; Lorber, B.; Diss, G.; Hendrickson, T.L.; Kern, D.; Lapointe, J. Gln-tRNAGln synthesis in a dynamic transamidosome from Helicobacter pylori, where GluRS2 hydrolyzes excess Glu-tRNAGln (2011), Nucleic Acids Res., 39, 9306-9315.
[O'Donoghue 2011] O'Donoghue, P.; Sheppard, K.; Nureki, O.; Soell, D. Rational design of an evolutionary precursor of glutaminyl-tRNA synthetase (2011), Proc. Natl. Acad. Sci. USA, 108, 20485-20490.
[Chongdar 2014] Chongdar, N.; Dasgupta, S.; Datta, A.B.; Basu, G. Preliminary X-ray crystallographic analysis of an engineered glutamyl-tRNA synthetase from Escherichia coli (2014), Acta Crystallogr. Sect. F, 70, 922-927 .
[Echevarria 2014] Echevarria, L.; Clemente, P.; Hernandez-Sierra, R.; Gallardo, M.E.; Fernandez-Moreno, M.A.; Garesse, R. Glutamyl-tRNAGln amidotransferase is essential for mammalian mitochondrial translation invivo (2014), Biochem. J., 460, 91-101 .
[Mailu 2015] Mailu, B.M.; Li, L.; Arthur, J.; Nelson, T.M.; Ramasamy, G.; Fritz-Wolf, K.; Becker, K.; Gardner, M.J. Plasmodium apicoplast Gln-tRNAGln biosynthesis utilizes a unique GatAB amidotransferase essential for erythrocytic stage parasites (2015), J. Biol. Chem., 290, 29629-29641 .
[Hadd 2014] Hadd, A.; Perona, J.J. Coevolution of specificity determinants in eukaryotic glutamyl- and glutaminyl-tRNA synthetases (2014), J. Mol. Biol., 426, 3619-3633 .
[Dewage 2015] Dewage, S.W.; Cisneros, G.A. Computational analysis of ammonia transfer along two intramolecular tunnels in Staphylococcus aureus glutamine-dependent amidotransferase (GatCAB) (2015), J. Phys. Chem. B, 119, 3669-3677 .